Causal activity model. Organism: Mus musculus.

1. activity of Slc6a17 [mutant phenotype: PMID 40436200]
   part of: L-glutamine import across plasma membrane [PMID 40436200]

2. L-glutamine:sodium symporter activity, enabled by Slc6a17 [mutant phenotype: PMID 40436200]
Other statements:
- Slc6a17 (active in plasma membrane) [mutant phenotype: PMID 40436200]

Gene products: Slc6a17

Model: Slc6a17 (MGI:MGI:2442535 )